chrysene
Poeciliopsis lucida, Comparative Toxicogenomics Database, MeSH C031180

Chrysene results in increased expression of protein:
- CYP1A1 (PMID 11979591)
